MNXR201912: reaction in the MetaNetX namespace

Reaction: PMF (MNXM01) [side 1] + D-histidine (MNXM1108519) [side 1] + L-ornithine (MNXM741175) [side 2] = PMF (MNXM01) [side 2] + D-histidine (MNXM1108519) [side 2] + L-ornithine (MNXM741175) [side 1]
Mass and charge balanced. Transport between compartments.
Compounds:
- PMF (MNXM01; mnx:PMF), H, charge 1, SMILES [H+]
- D-histidine (MNXM1108519; chebi:142967), C6H9N3O2, charge 0, SMILES [NH3+][C@H](CC1=CNC=N1)C(=O)[O-]
- L-ornithine (MNXM741175; chebi:46911), C5H13N2O2, charge 1, SMILES [NH3+]CCC[C@H]([NH3+])C(=O)[O-]

The same reaction in each source database:
- Rhea 73479: D-histidine(in) + L-ornithine(out) + H(+)(in) = D-histidine(out) + L-ornithine(in) + H(+)(out)
